Curated chemical-gene interactions, Comparative Toxicogenomics Database
Organism: Caenorhabditis elegans

The compound results in increased expression of mRNA:
- cdf-2 (PMID 19448268)

Interactions in context:
- CDF-1 affects the susceptibility to the compound (PMID 19448268)
- CDF-2 affects the susceptibility to the compound (PMID 19448268)
- SUR-7 affects the susceptibility to the compound (PMID 19448268)

Effects on cell and tissue processes:
- [Copper co-treated with the compound] results in decreased developmental growth involved in morphogenesis, in Neurons, Muscles (PMID 37302585)
- the compound results in decreased developmental growth involved in morphogenesis, in Neurons, Muscles (PMID 37302585)
- [the compound co-treated with Copper] results in increased negative regulation of mechanosensory behavior, in Neurons, Muscles (PMID 37302585)
- the compound results in increased negative regulation of mechanosensory behavior, in Neurons, Muscles (PMID 37302585)
- Rutin inhibits the reaction [[the compound co-treated with Copper] results in decreased neuron cellular homeostasis], in Neurons, Muscles (PMID 37302585)
- Rutin inhibits the reaction [the compound results in decreased neuron cellular homeostasis], in Neurons, Muscles (PMID 37302585)
- [the compound co-treated with Copper] results in decreased neuron cellular homeostasis, in Neurons, Muscles (PMID 37302585)
- the compound results in decreased neuron cellular homeostasis, in Neurons, Muscles (PMID 37302585)
- Rutin inhibits the reaction [[Copper co-treated with the compound] results in decreased neuron development], in Neurons, Muscles (PMID 37302585)
- Rutin inhibits the reaction [the compound results in decreased neuron development], in Neurons, Muscles (PMID 37302585)
- [the compound co-treated with Copper] results in decreased neuron development, in Neurons, Muscles (PMID 37302585)
- the compound results in decreased neuron development, in Neurons, Muscles (PMID 37302585)

Compound: zinc chloride (MeSH C016837)
